L-Glutamate1-semialdehyde (cpd02345) in ModelSEED biochemistry

formula C5H9NO3, charge 0, mass 131.0; SMILES [NH3+][C@H](C=O)CCC(=O)[O-]; InChIKey MPUUQNGXJSEWTF-BYPYZUCNSA-N

Synonyms: (4S)-4-ammonio-5-oxopentanoate; (4S)-4-azaniumyl-5-oxopentanoate; (S)-4-Amino-5-oxopentanoate; (S)-4-amino-5-oxopentanoate; L-Glutamate 1-semialdehyde; L-glutamate 1-semialdehyde; glutamate-1-semialdehyde

KEGG C03741; MetaCyc GLUTAMATE-1-SEMIALDEHYDE; ChEBI 57501; BiGG glu1sa

Formed in:
- 5-Aminolevulinate <=> L-Glutamate1-semialdehyde (rxn01629, EC 5.4.3.8)
- NADPH + H+ + L-Glutamyl-tRNA-Glu <=> NADP + L-Glutamate1-semialdehyde + tRNA-Glu (rxn06591, EC 1.2.1.70)
- 8 ATP + 8 NADPH + 8 L-Glutamate + 8 H+ <=> 8 NADP + 8 PPi + 8 AMP + 8 L-Glutamate1-semialdehyde (rxn34011, EC 1.2.1.70, 6.1.1.17)
- L-Glutamate1-semialdehyde [inside] <=> L-Glutamate1-semialdehyde [outside] (rxn34145)
Consumed in:
- NADP + Phosphate + L-Glutamate1-semialdehyde <=> NADPH + H+ + L-Glutamyl 1-phosphate (rxn02990, EC 1.2.1.41)
- NADP + L-Glutamate1-semialdehyde + GLT-tRNAs <=> NADPH + 2 H+ + Charged-GLT-tRNAs (rxn19846, EC 1.2.1.70)
- NADP + L-Glutamate1-semialdehyde + GLT-tRNAs <=> NADPH + H+ (rxn47856, EC 1.2.1.70)